Curated chemical-gene interactions, Comparative Toxicogenomics Database (part 6 of 12)
Organism: Rattus norvegicus

- [Carbon Tetrachloride affects glutathione metabolic process] which results in decreased abundance of the compound, in Testis (PMID 35236242)
- [Carbon Tetrachloride results in decreased glutathione metabolic process] which results in decreased abundance of the compound, in Kidney (PMID 24975872)
- [Carbon Tetrachloride results in increased glutathione metabolic process] which results in decreased abundance of the compound, in Liver (PMID 29129047, 30578595, 30703375)
- carboxymethyl-chitosan inhibits the reaction [[titanium dioxide results in increased glutathione metabolic process] which results in decreased abundance of the compound], in Brain (PMID 34874108)
- cardamonin inhibits the reaction [[[Oxygen deficiency co-treated with Blood Glucose deficiency] results in increased glutathione metabolic process] which results in decreased abundance of the compound], in Liver (PMID 28966130)
- Carnitine inhibits the reaction [[carbendazim affects glutathione metabolic process] which results in decreased abundance of the compound], in Testis (PMID 33965443)
- [Carrageenan affects glutathione metabolic process] which results in decreased abundance of the compound, in Foot (PMID 34789018)
- carvacrol inhibits the reaction [[Cadmium affects glutathione metabolic process] which results in decreased abundance of the compound], in Brain (PMID 35316447)
- carvacrol inhibits the reaction [[Mercuric Chloride results in decreased glutathione metabolic process] which results in decreased abundance of the compound], in Lung (PMID 39105374)
- carvacrol inhibits the reaction [[Poloxamer results in increased glutathione metabolic process] which results in decreased abundance of the compound], in Liver (PMID 29071762)
- carvacrol inhibits the reaction [[sodium arsenite affects glutathione metabolic process] which results in increased abundance of the compound], in Liver (PMID 39318027)
- carvacrol promotes the reaction [Simvastatin inhibits the reaction [[Poloxamer results in increased glutathione metabolic process] which results in decreased abundance of the compound]], in Liver (PMID 29071762)
- Carvedilol inhibits the reaction [[Arginine affects glutathione metabolic process] which results in decreased abundance of the compound], in Pancreas (PMID 32569593)
- Carvedilol inhibits the reaction [[Aspirin affects glutathione metabolic process] which results in decreased abundance of the compound], in Gastric Mucosa (PMID 32295429)
- caryophyllene inhibits the reaction [[Ethylene Glycol affects glutathione metabolic process] which results in decreased abundance of the compound], in Kidney (PMID 34468068)
- caryophyllene inhibits the reaction [[Isoproterenol affects glutathione metabolic process] which results in decreased abundance of the compound], in Plasma (PMID 34816538)
- caryophyllene inhibits the reaction [[lipopolysaccharide, E coli O55-B5 affects glutathione metabolic process] which results in decreased abundance of the compound], in Brain, Neuroglia, Cell Line, Transformed (PMID 30529211)
- caryophyllene inhibits the reaction [[Rotenone affects glutathione metabolic process] which results in decreased abundance of the compound], in Mesencephalon (PMID 27316720)
- Catechin inhibits the reaction [[Doxorubicin affects glutathione metabolic process] which results in decreased abundance of the compound], in Heart (PMID 34427160)
- celastrol inhibits the reaction [[Doxorubicin results in increased glutathione metabolic process] which results in decreased abundance of the compound], in Heart (PMID 30588110)
- cerebrolysin inhibits the reaction [[Reserpine affects glutathione metabolic process] which results in decreased abundance of the compound], in Cerebral Cortex (PMID 33279466)
- cerebrolysin inhibits the reaction [[Reserpine affects glutathione metabolic process] which results in decreased abundance of the compound], in Hippocampus (PMID 33279466)
- [[Cesium-137 results in increased positive regulation of response to gamma radiation] which results in increased glutathione metabolic process] which results in decreased abundance of the compound, in Brain (PMID 35648353)
- [[Cesium-137 results in increased response to gamma radiation] which results in increased glutathione metabolic process] which results in decreased abundance of the compound, in Liver (PMID 30311401)
- [Chlorodiphenyl (54% Chlorine) affects glutathione metabolic process] which results in decreased abundance of the compound, in Testis (PMID 35822628)
- [Chlorpyrifos affects glutathione metabolic process] which results in decreased abundance of the compound, in Fetus, Mesencephalon, Dopaminergic Neurons, Cell Line, Transformed (PMID 29859868)
- [Chlorpyrifos affects glutathione metabolic process] which results in decreased abundance of the compound, in Testis (PMID 33586219, 34678318)
- [Chlorpyrifos affects glutathione metabolic process] which results in decreased abundance of the compound, in Liver (PMID 27268782, 33908150)
- [Chlorpyrifos affects glutathione metabolic process] which results in decreased abundance of the compound, in Kidney (PMID 27268782, 33908150)
- [Chlorpyrifos affects glutathione metabolic process] which results in decreased abundance of the compound, in Hypothalamus (PMID 34678318)
- [Chlorpyrifos affects glutathione metabolic process] which results in decreased abundance of the compound, in Epididymis (PMID 34678318)
- [Chlorpyrifos affects glutathione metabolic process] which results in decreased abundance of the compound, in Serum (PMID 34425170, 39419344)
- [Chlorpyrifos affects glutathione metabolic process] which results in decreased abundance of the compound, in Spleen (PMID 27268782)
- [[Chlorpyrifos analog co-treated with Dimethoate] affects glutathione metabolic process] which results in decreased abundance of the compound, in Serum (PMID 39419344)
- [[Chlorpyrifos co-treated with carbendazim] affects glutathione metabolic process] which results in decreased abundance of the compound, in Liver (PMID 27268782)
- [[Chlorpyrifos co-treated with carbendazim] affects glutathione metabolic process] which results in decreased abundance of the compound, in Kidney (PMID 27268782)
- [[Chlorpyrifos co-treated with carbendazim] affects glutathione metabolic process] which results in decreased abundance of the compound, in Spleen (PMID 27268782)
- [chlorpyrifos-methyl affects glutathione metabolic process] which results in decreased abundance of the compound, in Serum (PMID 34425170)
- [Chlorpyrifos results in increased glutathione metabolic process] which results in decreased abundance of the compound, in Liver (PMID 29667781)
- [Chlorpyrifos results in increased glutathione metabolic process] which results in decreased abundance of the compound, in Testis (PMID 31823260)
- Cholecalciferol inhibits the reaction [[lead acetate results in increased glutathione metabolic process] which results in decreased abundance of the compound], in Testis (PMID 34051273)
- [Cholesterol, Dietary affects glutathione metabolic process] which results in decreased abundance of the compound, in Liver (PMID 35734936)
- [[Cholesterol, Dietary co-treated with Cholic Acid] affects glutathione metabolic process] which results in decreased abundance of the compound, in Plasma (PMID 33845646)
- [[Cholesterol, Dietary co-treated with Cholic Acid] affects glutathione metabolic process] which results in decreased abundance of the compound, in Heart (PMID 33845646)
- [chromium hexavalent ion affects glutathione metabolic process] which results in decreased abundance of the compound, in Sertoli Cells (PMID 32679048)
- chrysin inhibits the reaction [[Colistin results in increased glutathione metabolic process] which results in decreased abundance of the compound], in Testis (PMID 30273961)
- chrysin inhibits the reaction [[Thioacetamide results in increased glutathione metabolic process] which results in decreased abundance of the compound], in Brain (PMID 30500344)
- Cilostazol inhibits the reaction [[Cyclophosphamide affects glutathione metabolic process] which results in decreased abundance of the compound], in Ovary (PMID 32456565)
- cinnamaldehyde inhibits the reaction [[Testosterone results in increased glutathione metabolic process] which results in decreased abundance of the compound], in Prostate (PMID 32628957)
- cinnamaldehyde inhibits the reaction [[Trinitrobenzenesulfonic Acid affects glutathione metabolic process] which results in decreased abundance of the compound], in Colon (PMID 33522063)
- [Ciprofloxacin affects glutathione metabolic process] which results in decreased abundance of the compound, in Kidney (PMID 25929518)
- [Cisplatin affects glutathione metabolic process] which results in decreased abundance of the compound, in Corpus Striatum (PMID 26120027)
- [Cisplatin affects glutathione metabolic process] which results in decreased abundance of the compound, in Testis (PMID 32565124, 33757793, 34047436)
- [Cisplatin affects glutathione metabolic process] which results in decreased abundance of the compound, in Epididymis (PMID 32565124)
- [Cisplatin affects glutathione metabolic process] which results in decreased abundance of the compound, in Ovary (PMID 33587916)
- [Cisplatin affects glutathione metabolic process] which results in decreased abundance of the compound, in Uterus (PMID 33587916)
- [Cisplatin affects glutathione metabolic process] which results in decreased abundance of the compound, in Kidney (PMID 33522649, 34569348, 39102946)
- [Cisplatin affects glutathione metabolic process] which results in decreased abundance of the compound, in Liver, Mitochondria (PMID 33393703)
- [Cisplatin affects glutathione metabolic process] which results in decreased abundance of the compound, in Liver (PMID 34151639)
- [Cisplatin results in increased glutathione metabolic process] which results in decreased abundance of the compound, in Kidney (PMID 25382014)
- [Cisplatin results in increased glutathione metabolic process] which results in decreased abundance of the compound, in Testis (PMID 32621855)
- [Cisplatin results in increased glutathione metabolic process] which results in decreased abundance of the compound, in Liver (PMID 33832332)
- citral inhibits the reaction [[Diethylnitrosamine affects glutathione metabolic process] which results in decreased abundance of the compound], in Plasma (PMID 32302048)
- [Clay affects glutathione metabolic process] which results in increased abundance of the compound, in Serum (PMID 34517062)
- [Clotrimazole affects glutathione metabolic process] which results in decreased abundance of the compound, in Lens, Crystalline, Cells, Cultured (PMID 34890705)
- [Coal Ash affects glutathione metabolic process] which results in decreased abundance of the compound, in Trachea, Epithelial Cells, Cells, Cultured (PMID 10484457)
- [cobaltiprotoporphyrin affects glutathione metabolic process] which results in decreased abundance of the compound, in Spleen (PMID 23525258)
- [cobaltous chloride affects glutathione metabolic process] which results in decreased abundance of the compound, in Liver (PMID 19819122)
- [cobaltous chloride affects glutathione metabolic process] which results in decreased abundance of the compound, in Cerebrum (PMID 23857379)
- [cobaltous chloride affects glutathione metabolic process] which results in decreased abundance of the compound, in Cerebellum (PMID 23857379)
- [cobaltous chloride affects glutathione metabolic process] which results in decreased abundance of the compound, in Kidney (PMID 21507616, 30596275)
- [cobaltous chloride affects glutathione metabolic process] which results in decreased abundance of the compound, in Heart (PMID 30596275)
- [cobaltous chloride results in increased glutathione metabolic process] which results in decreased abundance of the compound, in Hippocampus (PMID 30551423)
- coenzyme Q10 inhibits the reaction [[Aluminum Chloride affects glutathione metabolic process] which results in decreased abundance of the compound], in Brain (PMID 32383521)
- coenzyme Q10 inhibits the reaction [[Cisplatin results in increased glutathione metabolic process] which results in decreased abundance of the compound], in Kidney (PMID 25382014)
- coenzyme Q10 inhibits the reaction [[Dichlorvos results in increased glutathione metabolic process] which results in decreased abundance of the compound], in Liver, Hepatocytes, Cells, Cultured (PMID 29143438)
- coenzyme Q10 inhibits the reaction [[Lipopolysaccharides affects glutathione metabolic process] which results in decreased abundance of the compound], in Brain (PMID 11401418)
- coenzyme Q10 inhibits the reaction [[Matrines affects glutathione metabolic process] which results in decreased abundance of the compound], in Heart, Cells, Cultured (PMID 38723914)
- coenzyme Q10 inhibits the reaction [[Methotrexate affects glutathione metabolic process] which results in decreased abundance of the compound], in Ovary (PMID 33745333)
- coenzyme Q10 inhibits the reaction [[Methotrexate affects glutathione metabolic process] which results in decreased abundance of the compound], in Uterus (PMID 33745333)
- coenzyme Q10 inhibits the reaction [[Vincristine affects glutathione metabolic process] which results in decreased abundance of the compound], in Sciatic Nerve (PMID 34939713)
- [COL2A1 protein affects glutathione metabolic process] which results in decreased abundance of the compound, in Knee (PMID 26070417)
- Colforsin inhibits the reaction [[Carbon Tetrachloride affects glutathione metabolic process] which results in decreased abundance of the compound], in Liver (PMID 27590029)
- [Colistin results in increased glutathione metabolic process] which results in decreased abundance of the compound, in Testis (PMID 30273961)
- [[Copper Sulfate results in increased abundance of Copper] which affects glutathione metabolic process] which results in decreased abundance of the compound, in Brain (PMID 32881150)
- [Copper Sulfate results in increased glutathione metabolic process] which results in decreased abundance of the compound, in Kidney (PMID 30431687)
- corilagin inhibits the reaction [[Doxorubicin affects glutathione metabolic process] which results in decreased abundance of the compound], in Heart, Mitochondria (PMID 34605098)
- corilagin inhibits the reaction [[Methylnitronitrosoguanidine results in increased glutathione metabolic process] which results in decreased abundance of the compound], in Stomach (PMID 35103375)
- corilagin inhibits the reaction [[Methylnitronitrosoguanidine results in increased glutathione metabolic process] which results in decreased abundance of the compound], in Liver (PMID 35103375)
- corilagin inhibits the reaction [[Streptozocin results in increased glutathione metabolic process] which results in decreased abundance of the compound], in Kidney (PMID 30582900)
- corilagin inhibits the reaction [[Streptozocin results in increased glutathione metabolic process] which results in decreased abundance of the compound], in Liver (PMID 30582900)
- [Corticosterone results in increased glutathione metabolic process] which results in increased oxidation of the compound, in Brain, Mitochondria (PMID 22244747)
- crocin inhibits the reaction [[Arsenic Trioxide affects glutathione metabolic process] which results in decreased abundance of the compound], in Myocardium (PMID 32920515)
- crocin inhibits the reaction [[bisphenol A results in increased glutathione metabolic process] which results in decreased abundance of the compound], in Hippocampus (PMID 32963736)
- CSF3 protein inhibits the reaction [[Acetaminophen affects glutathione metabolic process] which results in decreased abundance of the compound], in Liver (PMID 33882750)
- Curcumin analog inhibits the reaction [[Rotenone affects glutathione metabolic process] which results in decreased abundance of the compound], in Dopaminergic Neurons, Cell Line (PMID 27535828)
- Curcumin inhibits the reaction [[Acetaminophen affects glutathione metabolic process] which results in decreased abundance of the compound], in Liver (PMID 33350580)
- Curcumin inhibits the reaction [[[boldenone undecylenate results in increased abundance of boldenone] which affects glutathione metabolic process] which results in decreased abundance of the compound], in Prefrontal Cortex (PMID 34719837)
- Curcumin inhibits the reaction [[Doxorubicin affects glutathione metabolic process] which results in decreased abundance of the compound], in Heart (PMID 34047412)
- Curcumin inhibits the reaction [[Doxorubicin results in increased glutathione metabolic process] which results in decreased abundance of the compound], in Heart (PMID 29315967)
- Curcumin inhibits the reaction [[methylmercuric chloride results in increased glutathione metabolic process] which results in decreased abundance of the compound], in Astrocytes, Cells, Cultured (PMID 31330227)
- Curcumin inhibits the reaction [[Rotenone affects glutathione metabolic process] which results in decreased abundance of the compound], in Dopaminergic Neurons, Cell Line (PMID 27535828)
- Curcumin inhibits the reaction [[Tartrazine affects glutathione metabolic process] which results in decreased abundance of the compound], in Liver (PMID 28239801)
- Curcumin inhibits the reaction [[Thioacetamide affects glutathione metabolic process] which results in decreased abundance of the compound], in Liver (PMID 32718261)
- [Curcumin results in increased glutathione metabolic process] which results in increased abundance of the compound, in Heart (PMID 29315967)
- [CXA-10 results in increased glutathione metabolic process] which results in increased abundance of the compound, in Astrocytes (PMID 27012417)
- Cycloheximide inhibits the reaction [[notoginsenoside R1 results in increased glutathione metabolic process] which results in increased abundance of the compound], in PC12 Cells (PMID 24437944)
- [Cyclophosphamide affects glutathione metabolic process] which results in decreased abundance of the compound, in Liver (PMID 33992719, 34748891)
- [Cyclophosphamide affects glutathione metabolic process] which results in decreased abundance of the compound, in Kidney (PMID 34748891)
- [Cyclophosphamide affects glutathione metabolic process] which results in decreased abundance of the compound, in Heart (PMID 35762198)
- [Cyclophosphamide affects glutathione metabolic process] which results in decreased abundance of the compound, in Ovary (PMID 32456565)
- [Cyclophosphamide results in increased glutathione metabolic process] which results in decreased abundance of the compound, in Testis (PMID 32197949)
- [Cyclosporine affects glutathione metabolic process] which results in decreased abundance of the compound, in Liver (PMID 33710703)
- [Cyclosporine affects glutathione metabolic process] which results in decreased abundance of the compound, in Kidney (PMID 27596067)
- [cyfluthrin affects glutathione metabolic process] which results in decreased abundance of the compound, in Liver (PMID 35126122)
- [cyhalothrin affects glutathione metabolic process] which results in decreased abundance of the compound, in Spleen (PMID 26645134)
- [cypermethrin results in increased glutathione metabolic process] which results in decreased abundance of the compound, in Lung (PMID 35876585)
- [Cysteamine results in increased glutathione metabolic process] which results in decreased abundance of the compound, in Gastric Mucosa (PMID 24337826)
- Dactinomycin inhibits the reaction [[notoginsenoside R1 results in increased glutathione metabolic process] which results in increased abundance of the compound], in PC12 Cells (PMID 24437944)
- dapagliflozin inhibits the reaction [[[Streptozocin co-treated with Fructose] results in increased glutathione metabolic process] which results in decreased abundance of the compound], in Kidney (PMID 30551545)
- dapagliflozin inhibits the reaction [[Trinitrobenzenesulfonic Acid affects glutathione metabolic process] which results in decreased abundance of the compound], in Colon (PMID 33412153)
- daphnetin inhibits the reaction [[Benzene affects glutathione metabolic process] which results in decreased abundance of the compound], in Plasma (PMID 33749080)
- [decabromobiphenyl ether results in increased glutathione metabolic process] which results in decreased abundance of the compound, in Thyroid Gland (PMID 30844666)
- [decabromodiphenyl ethane results in increased glutathione metabolic process] which results in decreased abundance of the compound, in Thyroid Gland (PMID 30844666)
- Deferoxamine inhibits the reaction [[Cadmium affects glutathione metabolic process] which results in decreased abundance of the compound], in Kidney, Cell Line, Transformed, Intracellular Space (PMID 39025289)
- Deferoxamine inhibits the reaction [[Copper Sulfate results in increased glutathione metabolic process] which results in decreased abundance of the compound], in Kidney (PMID 30431687)
- Deferoxamine inhibits the reaction [[[lead acetate results in increased abundance of Lead] which affects glutathione metabolic process] which results in decreased abundance of the compound], in Cochlea, Spiral Ganglion, Neurons, Cells, Cultured (PMID 39276841)
- dendropanoxide inhibits the reaction [[[Cadmium Chloride results in increased abundance of Cadmium] which affects glutathione metabolic process] which results in decreased abundance of the compound], in Liver (PMID 36718047)
- [Dexamethasone affects glutathione metabolic process] which results in decreased abundance of the compound, in Femur (PMID 28363435)
- [Dexamethasone affects glutathione metabolic process] which results in decreased abundance of the compound, in Liver (PMID 35866224)
- Dexamethasone inhibits the reaction [[lipopolysaccharide, Escherichia coli O111 B4 affects glutathione metabolic process] which results in decreased abundance of the compound], in Heart (PMID 26089034)
- Dexamethasone inhibits the reaction [[Oleic Acid affects glutathione metabolic process] which results in decreased abundance of the compound], in Lung (PMID 37696682)
- [Dextran Sulfate results in increased glutathione metabolic process] which results in decreased abundance of the compound, in Colon (PMID 32470352)
- diallyl disulfide inhibits the reaction [[Ethanol affects glutathione metabolic process] which results in decreased abundance of the compound], in Stomach (PMID 24972622)
- diallyl trisulfide inhibits the reaction [[Arsenic affects glutathione metabolic process] which results in decreased abundance of the compound], in Mitochondria, Liver (PMID 24295472)
- diallyl trisulfide inhibits the reaction [[Arsenic affects glutathione metabolic process] which results in decreased abundance of the compound], in Liver (PMID 25062976)
- [Dibutyl Phthalate affects glutathione metabolic process] which results in decreased abundance of the compound, in Liver (PMID 39631539)
- [Dichlorvos affects glutathione metabolic process] which results in decreased abundance of the compound, in Liver (PMID 39733793)
- [Dichlorvos results in increased glutathione metabolic process] which results in decreased abundance of the compound, in Liver, Hepatocytes, Cells, Cultured (PMID 29143438)
- [Diclofenac affects glutathione metabolic process] which results in decreased abundance of the compound, in Hepatocytes, Cells, Cultured (PMID 12763371)
- [Dietary Fats affects glutathione metabolic process] which results in decreased abundance of the compound, in Liver (PMID 29249184)
- [[Dietary Fats co-treated with Ethanol] results in increased glutathione metabolic process] which results in decreased abundance of the compound, in Hippocampus (PMID 30372842)
- [[Dietary Fats co-treated with Ozone] affects glutathione metabolic process] which results in increased oxidation of the compound, in Lung (PMID 34299170)
- [[Dietary Fats co-treated with Streptozocin] affects glutathione metabolic process] which results in decreased abundance of the compound, in Plasma (PMID 36169646)
- [Dietary Fats results in increased glutathione metabolic process] which results in decreased abundance of the compound, in Hippocampus (PMID 30372842)
- [Dietary Fats results in increased glutathione metabolic process] which results in decreased abundance of the compound, in Kidney (PMID 34081941)
- [Dietary Fats results in increased glutathione metabolic process] which results in increased abundance of the compound, in Testis (PMID 32450208)
- [Diethylhexyl Phthalate affects glutathione metabolic process] which results in decreased abundance of the compound, in Testis (PMID 25882133)
- [Diethylhexyl Phthalate results in increased glutathione metabolic process] which results in decreased abundance of the compound, in Hepatocytes, Cell Line (PMID 35460826)
- [Diethylnitrosamine affects glutathione metabolic process] which results in decreased abundance of the compound, in Liver (PMID 35437842)
- [Diethylnitrosamine affects glutathione metabolic process] which results in decreased abundance of the compound, in Plasma (PMID 32302048)
- [[Diethylnitrosamine co-treated with ferric nitrilotriacetate] results in increased glutathione metabolic process] which results in decreased abundance of the compound, in Kidney (PMID 30098279)
- Dimercaprol inhibits the reaction [[sodium arsenite affects glutathione metabolic process] which results in decreased abundance of the compound], in Brain (PMID 23921152)
- [Dimethoate affects glutathione metabolic process] which results in decreased abundance of the compound, in Testis (PMID 26769589)
- [Dimethoate affects glutathione metabolic process] which results in decreased abundance of the compound, in Serum (PMID 39419344)
- [dimethoxon affects glutathione metabolic process] which results in decreased abundance of the compound, in Lung (PMID 26240163)
- Dimethyl Fumarate inhibits the reaction [[Carbon Tetrachloride results in increased glutathione metabolic process] which results in decreased abundance of the compound], in Liver (PMID 30703375)
- Dimethyl Fumarate inhibits the reaction [[Matrines affects glutathione metabolic process] which results in decreased abundance of the compound], in Heart, Cells, Cultured (PMID 38723914)
- Dimethyl Fumarate inhibits the reaction [[sodium aescinate affects glutathione metabolic process] which results in decreased abundance of the compound], in Kidney, Cell Line (PMID 38364601)
- [Dimethylnitrosamine affects glutathione metabolic process] which results in decreased abundance of the compound, in Liver (PMID 34472159)
- [Dimethylnitrosamine affects glutathione metabolic process] which results in decreased abundance of the compound, in Kidney (PMID 34472159)
- Diosmin inhibits the reaction [[Acetic Acid affects glutathione metabolic process] which results in decreased abundance of the compound], in Colon (PMID 29187079)
- Diosmin inhibits the reaction [[Testosterone Propionate affects glutathione metabolic process] which results in decreased abundance of the compound], in Prostate (PMID 31797688)
- diphenyldiselenide inhibits the reaction [[Streptozocin affects glutathione metabolic process] which results in decreased abundance of the compound], in Kidney (PMID 33639173)
- diphenyldiselenide inhibits the reaction [[Streptozocin affects glutathione metabolic process] which results in decreased abundance of the compound], in Serum (PMID 33639173)
- Dizocilpine Maleate inhibits the reaction [[Glutamic Acid affects glutathione metabolic process] which results in decreased abundance of the compound], in Cerebral Cortex, Cells, Cultured (PMID 18490855)
- Docosahexaenoic Acids inhibits the reaction [[Cadmium Chloride affects glutathione metabolic process] which results in decreased abundance of the compound], in Hippocampus (PMID 34405727)
- [Doxorubicin affects glutathione metabolic process] which results in decreased abundance of the compound, in Kidney (PMID 25411067, 33827303)
- [Doxorubicin affects glutathione metabolic process] which results in decreased abundance of the compound, in Mitochondria, Liver (PMID 28642010)
- [Doxorubicin affects glutathione metabolic process] which results in decreased abundance of the compound, in Serum (PMID 32691977)
- [Doxorubicin affects glutathione metabolic process] which results in decreased abundance of the compound, in Heart (PMID 26818447, 33484087, 33704910)
- [Doxorubicin affects glutathione metabolic process] which results in decreased abundance of the compound, in Myocardium, Mitochondria (PMID 34343525)
- [Doxorubicin affects glutathione metabolic process] which results in decreased abundance of the compound, in Hippocampus (PMID 34656704, 39426736)

Compound: Glutathione (MeSH D005978)
